Text mining of the figure suggests these Homo sapiens genes: TGFBR2, TGFBR1, SMAD2, SMAD3, SMAD4

Paper: miR-24 and miR-122 Negatively Regulate the Transforming Growth Factor-β/Smad Signaling Pathway in Skeletal Muscle Fibrosis. Yaying Sun, et al. Mol Ther Nucleic Acids. 2018 Jun 1;11:528-537. PMC5992481
Pathway figure: miR-24 and miR-122 Negatively Regulate the Transforming Growth FactorB/Smad Signaling Pathway in Skeletal Muscle Fibrosis
